1-O-(1Z-alkenyl)-2-acyl-sn-glycero-3-phosphocholine (cpd40842) in ModelSEED biochemistry

formula C11H20NO7PR2, charge 0; SMILES */C=C\OC[C@H](COP(=O)([O-])OCC[N+](C)(C)C)OC(*)=O

Synonyms: 1-O-(Z)-alk-1-enyl-2-acyl-sn-glycero-3-phosphocholine

ChEBI 77286

Formed in:
- 1-Alkenylglycerophosphocholine + an acyl-CoA <=> CoA + 1-O-(1Z-alkenyl)-2-acyl-sn-glycero-3-phosphocholine (rxn48614)
- Choline + 1-O-(1Z-alkenyl)-2-acyl-sn-glycero-3-phosphoethanolamine <=> Aminoethanol + 1-O-(1Z-alkenyl)-2-acyl-sn-glycero-3-phosphocholine (rxn50480)
- CDPcholine + 1-O-(1Z-alkenyl)-2-acyl-sn-glycerol <=> CMP + H+ + 1-O-(1Z-alkenyl)-2-acyl-sn-glycero-3-phosphocholine (rxn50487)
Consumed in:
- H2O + 1-O-(1Z-alkenyl)-2-acyl-sn-glycero-3-phosphocholine <=> Carboxylic acid + 1-Alkenylglycerophosphocholine (rxn51848)